Primary root development

Organism: Oryza sativa
Source: Plant Reactome R-OSA-9030654; GO: primary root development (GO:0080022)

The rice root system consists of seminal, crown and lateral roots, which correspond to pole-borne, stem-borne and root-borne roots, respectively (Barlow 1994; Rebouillat et al., 2009; Coudert et al., 2010). Generally, the root system of most dicot plants develops from the radicle formed in the embryo, whereas monocot plants have fibrous root system that is characterized by numerous crown roots. Crown roots differentiate in the stem from a radial ground meristem that has common characteristics with the root pericycle (Coudert et al., 2013; Itoh et al., 2005). The phytohormone auxin is essential for root development. Crown root less 4 (crl4) regulates the intracellular traffic of the PINFORMED1 (PIN1) auxin efflux carrier protein. In turn, PIN1 is necessary to concentrate auxin in lateral root funder cells (Kitomi et al., 2008; Liu et al., 2009; Steinmann et al., 1999). The transmission of auxin signaling is controlled by the interaction between AUX/IAA and ARF proteins. WOX11, an auxin-responsive gene, is part of a positive feedback loop of auxin signaling (Zhao et al., 2009). Expression of WOX11 was induced by cytokinin treatment, and downregulation or gain-of-function of WOX11 alter the expression of type-A RR genes. Type-A OsRR1 and RR2 localizes in both the nucleus and the cytosol and inhibits the cytokinin response genes (Tsai et al., 2012). OsCAND1 is involved in auxin signaling in root tips of crown roots. Loss-of-function of OsCAND1 results in cessation of the G2/M transition of the cell cycle in the meristem of crown roots and, consequently, failure of the emergence of crown roots. Collectively, spatio-temporal sequence of events that act in auxin and cytokinin signaling is responsible for the process of crown root initiation to crown root elongation.
PMID: 24043854, 21914651, 22014207, 15849305, 25352666, 28267270, 15960615, 19546891, 25646447, 26398683, 27108205, 24578577, 15939553, 28412545, 16139905, 19825657, 31548376, 24004572, 18676878, 26224559, 17408882, 16919402, 25442012, 21039568, 31369175, 12904206, 23501875, 30373525, 30631971, 24706860, 18562767, 24528386, 24978644, 20978084, 18317796, 23220823, 26659593, 21976713, 27200067, 22608525, 21736653, 24597623, 23346890, 22253868, 26096057, 23727199, 17559513, 24450654, 26275148, 16200395, 28442597, 26307379, 20053306, 12974810, 19258439, 21481033, 18538315, 23551229, 20202174, 23420902

Parent pathway: Root structure development

Steps (the source gives no order; links and order are inferred where one step's product is used by another):

Reaction 1: Expression of CRL5
Outputs: CRL5
Takes place in: nucleoplasm
Activators (+): ARF
Where:
  ARF = any of ARF (LOC_Os11g32110) (ARF23), ARF (LOC_Os10g33940) (ARF22), ARF (LOC_Os06g47150) (ARF18), ARF (LOC_Os06g46410) (ARF17), ARF (LOC_Os06g09660) (ARF16), ARF15, ARF (LOC_Os05g43920) (ARF14), ARF (LOC_Os04g59430) (ARF13), ARF12, ARF (LOC_Os04g56850) (ARF11), ARF3, ARF (LOC_Os01g48060) (ARF2), ARF (LOC_Os01g13520), auxin response factor (LOC_OS01G70270) (ARF4), auxin response factor (LOC_OS12G29520) (ARF24), auxin response factor 7 (LOC_OS02G35140) (ARF7), auxin response factor 9 (LOC_OS04G36054) (ARF9)
Leads to: step 2

Reaction 2: Expression of ARR
Outputs: ARR
Takes place in: nucleoplasm
Activators (+): CRL5
Where:
  ARR = any of RR1, RR2
Leads to: step 3

Reaction 3: Expression of cytokinin response genes
Reaction: cytokinin => Cytokinin response gene transcripts
Takes place in: nucleoplasm
Inhibited by: ARR

Reaction 4: Expression of CRL1/ARL1
Outputs: ARL1 (CRL1)
Takes place in: nucleoplasm
Activators (+): ARF
Leads to: step 5

Reaction 5: Expression of QHB
Outputs: QHB
Takes place in: nucleoplasm
Activators (+): ARL1 (CRL1)
Inhibited by: FCP1 (OsCLE402) [plasma membrane] | FCP2 [plasma membrane]

Reaction 6: Expression of WOX11
Outputs: WOX11
Takes place in: nucleoplasm
Activators (+): IAA
WUSCHEL RELATED HOMEOBOX 11 (WOX11) plays an important role in controlling the shoot tiller angle and crown root formation in rice. In shoots, WOX11 expression could be induced by gravistimulation via an auxin-dependent manner, and it acts downstream of LAZY1 (Zhu et al., 2021, and Zhang et al., 2018). WOX11 was also found to be expressed in emerging crown roots and later in cell division regions of the root meristem, and its expression is induced by exogenous auxin and/or cytokinin. Loss-of-function mutation of WOX11 caused a reduction in the number and the growth rate of crown roots, whereas overexpression of the gene induced precocious crown root growth and dramatically increased the root biomass by producing crown roots at the upper stem nodes and the base of florets (Zhao et al., 2009). The expressions of auxin and cytokinin-responsive genes were affected in WOX11 overexpression and RNA interference transgenic plants. WOX11 directly represses a type-A cytokinin-responsive regulator gene and regulates cell proliferation during crown root development. The WOX11 promoter has binding sites for the OsHOX1 AND OsHOX 28 form dimers. OsHOX1 AND OsHOX 28 form dimers, and then the complex will likely work as a repressor.
Where:
  IAA = indole-3-acetic acid
PMID: 33067639, 19258439, 29915152
Leads to: step 7

Reaction 7: Expression of IAA23
Outputs: IAA23
Takes place in: nucleoplasm
Activators (+): WOX11
OsIAA23 is positively regulated by WOX11 and negatively regulates basal FSM promoter activity as well as the activation of FSM by CRL1. OsIAA23 acts on the organization of the crown root meristem by modulating the expression of FSM in response to CRL1 (Lavarenne et al., 2019).
PMID: 31369175

Reaction 8: Expression of ASL1
Outputs: ASL1 (OsASL1)
Takes place in: plastid
Mutation of argininosuccinate lyase resulted in the arrest of rice root growth, suggesting that arginine is required for normal root elongation. Exogenous application of arginine but not other amino acids rescued root growth in the mutant (Xia et al., 2014).
PMID: 24528386

Reaction 9: Expression of CINV1
Outputs: CINV1
Takes place in: cytosol
CINV1 gene encodes for alkaline/neutral invertase that cleaves sucrose into glucose and fructose. CINV1 is involved in the regulation of primary root elongation, lateral root formation, floral transition and pollen development (Jia et al., 2008).
PMID: 18317796

Reaction 10: Expression of DGL1
Outputs: DGL1 (OST48)
Takes place in: nucleoplasm
OsDGL1 is an essential protein subunit of the oligosaccharyltransferase (OST) complex, which is involved in N-glycosylation. The leaky rice mutant (Osdgl1) is defective in N-glycosylation in the root, thus, displayed a change of matrix polysaccharides in its root cell wall, shorter root cell length, smaller root meristem and cell death in the root (Qin et al., 2013).
PMID: 23220823

Reaction 11: Expression of EL5
Outputs: EL5 (EL5.1)
Takes place in: plasma membrane
EL5 preferentially acts in the root development after the initiation of root primordia through maintaining viability of the meristematic cells. EL5 critically contributes to root development by mediating the degradation of protein(s) generated in root cells after the actions of auxin, cytokinin and probably JA, and that the degradation of the target is essential to avoid meristematic cell death leading to the immature termination of the root (Koiwai et al., 2007).
PMID: 17559513

Reaction 12: Expression of ERF2
Outputs: ERF2 (Os06g0181700)
Takes place in: nucleoplasm
OsERF2 is required for the control of root architecture as it negatively regulates primary root growth. Gain of function mutant of OsERF2 showed short primary roots compared with the wild type, while in artificial microRNA mediated silenced lines of OsERF2 primary roots were longer than those of WT (Xiao et al., 2015).
PMID: 26659593

Reaction 13: Expression of GATB
Outputs: GATB
Takes place in: mitochondrial matrix
GATB is an essential enzyme involved in Gln-tRNA(Gln) synthesis in mitochondria and predominantly express in the root tip and play an important role in cell division and elongation there. Point mutation in gatb gene resulted in a non-lethal phenotype of smaller root meristem and shorter root cell length (Qin et al., 2016).
PMID: 27200067

Reaction 14: Expression of GLU3
Outputs: GLU3
Takes place in: plasma membrane
Rice GLU3 gene encodes a membrane-bound endo-1,4-β-glucanase that play important role in root elongation in rice. The Osglu3 mutant plants display short roots with lower cellulose contents in its root cell walls, while the exogenous application of glucose suppressed these phenotypic defects (Zhang et al., 2012).
PMID: 21976713

Reaction 15: Expression of GNA1
Outputs: GNA1
Takes place in: cytosol
OsGNA1 is involved in UDP-N-acetylglucosamine biosynthesis and primary root development in rice. Loss of function mutant (gna1) of this gene displayed shortening of roots, disruption of microtubules, and shrinkage of cells in the root elongation zone (Jiang et al., 2005).
PMID: 15849305

Reaction 16: Expression of MOGS
Outputs: MOGS (Os01g0921200)
Takes place in: endoplasmic reticulum membrane
OsMOGS gene encodes a putative mannosyl-oligosaccharide glucosidase and is involve in N-glycan formation, that is required for auxin-mediated root development in rice.The osmogs mutant display severe defects in root cell division and elongation, resulting in a short-root phenotype. In addition, osmogs muatant also exhibit impaired root hair formation and elongation, and reduced root epidemic cell wall thickness due to decreased cellulose synthesis (Wang et al., 2014). Auxin content and polar transport in osmogs mutant roots were reduced due to incomplete N-glycosylation of the B subfamily of ATP-binding cassette transporter proteins.
PMID: 24597623

Reaction 17: Expression of SHB
Outputs: SHB (SMOS1)
Takes place in: nucleoplasm
SHB encodes an AP2/ERF transcription factor that directly activates transcription of the GA biosynthesis gene KS1. SHB appears to regulate both cell elongation and cell proliferation in the rice root meristem (Li et al., 2015).
PMID: 26275148

Reaction 18: Expression of SPR1
Outputs: SPR1 (Os01g0898300)
Takes place in: mitochondrion
Complementation of the mutant confirmed that OsSPR1 is involved in post-embryonic root elongation and iron homeostasis in rice (Jia et al., 2011). OsSPR1 was found to be ubiquitously expressed in various tissues throughout the plant.
PMID: 21039568

Reaction 19: Expression of TOP1
Outputs: TOP1 (Os08g0154600)
Takes place in: nucleoplasm
Loss of function of OsTOP1 cause defects in root architecture and gravitropism, which are the consequences of misregulation of auxin signaling and transporter genes. In OsTOP1 knockdown plants, R-loops are naturally formed at rice auxin-related gene loci and overaccumulate. OsTOP1 sets the accurate expression levels of auxin-related genes by preventing the overaccumulation of inherent R-loops (Shafiq et al., 2017).
PMID: 28412545

Reaction 20: Interaction of SCR1 with SHR1
Reaction: SCR1 + SHR1 => SCR1:SHR1
Takes place in: nucleoplasm
OsSCR1 interacts with OsSHR1 and localize SHR1 in nucleus (Wu et al., 2014).
Where:
  SCR1:SHR1 = complex of SCR1, SHR1
PMID: 25352666

Reaction 21: Expression of ORC3
Outputs: ORC3
Takes place in: nucleoplasm
Strong expression of OsORC3 was observed in regions of active cell proliferation, including the primary root tip, stem base, lateral root primordium, emerged lateral root primordium, lateral root tip, young shoot, anther and ovary. Mutation of the ORC3 subunit disturbs cell-cycle progression and then blocks lateral root development before the lateral root extends from the epidermal cells, thus has crucial role in development of lateral root primordia and lateral root emergence.
PMID: 23346890

Reaction 22: Expression of DOCS1
Outputs: DOCS1
Takes place in: plasma membrane
DOCS1 (defective in outer cell layer specification 1) is involved in specification of outer cell layers in rice roots. It is a LRR-receptor like kinase expressed in all tissues including roots, leaf blades, sheaths and flowers. DOCS1 directly or indirectly regulated multiple genes involved in proper development of root outer cell layers in rice.
PMID: 22014207

Reaction 23: Proteosomal degradation of IAA13
Inputs: OsIAA13
Takes place in: nucleoplasm
At low auxin levels, IAA13 binds to ARF19 through AUX/IAA domains III and IV, repressing the activation of LBD1-8 transcription. However, at optimal auxin levels, IAA13 is degraded by proteolysis, and ARF19 activates LBD1-8 transcription, which then allows the auxin responses, including the formation of lateral roots (Yamauchi et al., 2019).
PMID: 16139905, 31548376

Reaction 24: Expression of LBD1-8
Outputs: LBD1-8 (Os01g0825000)
Takes place in: nucleoplasm
Activators (+): ARF19
LBD1-8 functions in LR formation in rice roots and transcriptionally regulated through IAA13- and ARF19-dependent signaling (Yamauchi et al., 2019).
PMID: 31548376

Reaction 25: Binding of IAA13 to ARF19
Reaction: ARF19 + OsIAA13 => ARF19:IAA13
Takes place in: nucleoplasm
Inhibited by: IAA
At low auxin levels, IAA13 binds to ARF19 through AUX/IAA domains III and IV, repressing the activation of LBD1-8 transcription. However, at optimal auxin levels, IAA13 is degraded by proteolysis, and ARF19 activates LBD1-8 transcription, which then allows the auxin responses, including the formation of lateral roots (Yamauchi et al., 2019).
Where:
  ARF19:IAA13 = complex of ARF19, OsIAA13
PMID: 31548376

Participating genes (45): ARF11, ARF12, ARF13, ARF14, ARF15, ARF16, ARF17, ARF18, ARF19, ARF2, ARF22, ARF23, ARF24, ARF3, ARF4, ARF7, ARF9, B3XYC4, CINV1, CRL1, EL5.1, GATB, GLU3, GNA1, IAA13, LOC_Os01g13520, OST48, Os01g0825000, Os01g0898300, Os01g0921200, Os06g0181700, Os08g0154600, OsASL1, OsCLE402, Q0D3I7, Q0D8V3, Q0IY07, Q2HWG4, Q2RB59, Q69VE0, Q6EUS5, Q6YVX7, Q8H2X8, Q8W0F1, SMOS1